hecogenin
Mus musculus, Comparative Toxicogenomics Database, MeSH C007908

Effects on cell and tissue processes:
- [Dextran Sulfate affects steroid metabolic process] which results in decreased abundance of hecogenin, in Testis (PMID 35093514)
